SynGO synapse annotation of Fbxo45
Organism: Mus musculus
Type: Gene Ontology causal activity model
Rationale: Fbxo45 is enriched in synaptic fractions. Fbxo45 immunoreactivity colocalizes with a presynaptic marker, VGlut1, and a postsynaptic marker, PSD-95. Analyses using immunoelectron microscopy revealed expression of Fbxo45 in both pre- and postsynaptic structures of excitatory hippocampal neurons in culture. Experimental description: Fig. 3A/B: immunoblot analysis of Fbxo45 in adult **mice** is shown. Fig. 3C: "immunocytochemistry of primary cultured **rat** hippocampal neurons expressing Fbxo45 is shown." Fig. 3D: Immuno-EM on froze brain sections, species not specified explicitly, likely mouse Personal communication with the first author on the species of the Fig.3D data: Q: "I would like to use your publication in JBC titled "Fbxo45, a Novel Ubiquitin Ligase, Regulates Synaptic Activity" for annotation of Fbxo45. As a formality have to ask you on the species of the tissue used for the EM pictures used in Fig. 3D." A: "Dear Dr. Pim van Nierop, Thank you for asking. I'm Hirobumi Tada, first author in JBC paper. We used mouse in the EM study. Sincerely yours, Hirobumi Tada" Mouse species was allowed and selected for annotation.

Annotated activities:
1. activity of Fbxo45 [PMID 19996097]
   occurs in: presynapse (part of glutamatergic synapse (part of hippocampal formation)) [PMID 19996097]

Gene products: Fbxo45